Automatic matches of the figure's words to Homo sapiens gene names (unchecked): IGF1R, NF1, IRS1, IRS2, PTEN, TSC2, TSC1, RHEB, MTOR, EIF4B, EIF4E

Caption: A number of inherited hamartoma and cancer predispotion syndromes all share in common hyperactivation of mTORC1 or HIF-1α. Tumor suppressors inactivated in human cancer shown in light blue, oncogenes hyperactivated in human cancer shown in gold. Conditions that lower intracellular ATP levels (low glycolytic rates from low glucose or inhibitors like 2-deoxyglucose [2DG] or oxidative phosphorylation inhibitors like metformin and related biguanides) will lead to activation of AMPK in an LKB1-dependent manner. AICAR is a precursor of ZMP, which acts as an AMP-mimetic and is thought to directly bind the AMP-binding pockets of the AMPKγ subunit. A769662 is the only known small molecule that directly binds AMPK inducing its activity, though it is not currently known where the compound binds on the AMPK heterotrimer.
Paper: The LKB1-AMPK pathway: metabolism and growth control in tumor suppression. David B. Shackelford, et al. Nat Rev Cancer. ;9(8):563-575. PMC2756045, Figure 3
Pathway figure: LKB1-AMPK pathway: metabolism and growth control in tumor suppression
